# 1,2-Epoxypropane
KEGG compound C15508
Also called: 1,2-Propylene oxide; Propylene oxide

Properties
* Formula: C3H6O
* Exact mass: 58.0419
* Mol weight: 58.08

Reactions
* Propylene + NADH + H+ + Oxygen <=> 1,2-Epoxypropane + NAD+ + H2O (R07194, EC 1.14.13.69)

Comment
* Same as: D09803

Cross-references
* CAS: 75-56-9
* PubChem: 17396500
* ChEBI: 38685
* J-GLOBAL: J1.171A
